Mesuaxanthone A
KEGG compound C10081
Also called: 1,5-Dihydroxy-3-methoxyxanthone

Properties:
Formula: C14H10O5
Exact mass: 258.0528
Mol weight: 258.23

Classification:
Lipids > PK  Polyketides > PK13 Aromatic polyketides > PK1306 Dibenzofurans, griseofulvins, dibenzopyrans and xanthones
Phytochemical compounds > Polyketides > Pyrones > Xanthenes

Cross-references:
CAS: 3561-81-7
PubChem: 12267
ChEBI: 6785
KNApSAcK: C00002964 C00046544
NIKKAJI: J167.435H
